Curated chemical-gene interactions, Comparative Toxicogenomics Database
Organism: Oryzias latipes

Effects on cell and tissue processes:
- [bisphenol A affects purine nucleoside metabolic process] which results in increased abundance of the compound, in Ovary (PMID 37581432)

Compound: Inosine (MeSH D007288)
